Phosphoinositides and membrane traffic

Organism: Plasmodium falciparum 3D7
Source: Malaria Parasite Metabolic Pathways (MPMP)

Roles in the map and the genes that fill them:
- 1-phosphatidylinositol-3-phosphate 5-kinase (EC 2.7.1.150): PF3D7_0515300 (phosphatidylinositol 3-kinase)
- aminophospholipid-transporting P-ATPase (EC 3.6.3.1): PF3D7_1219600 (phospholipid-transporting ATPase 2)
- autophagy-related protein 18: PF3D7_1012900
- clathrin assembly protein AP19: PF3D7_1118100 (AP-1 complex subunit sigma, putative)
- epsin-like protein, putative: PF3D7_1245800
- Hsc70-interacting protein: PF3D7_0527500
- inositol 5'-phosphatase (EC 3.1.3.36): PF3D7_0802500 (inositol 5-phosphatase, putative)
- inositol-phosphate phosphatase (EC 3.1.3.25): PF3D7_0705500 (inositol-phosphate phosphatase, putative)
- leucine-rich repeat protein: PF3D7_0906700; PF3D7_1032800 (centrosomal protein CEP110, putative)
- oxysterol-binding protein: PF3D7_1131800 (oxysterol-binding protein, putative)
- phosphatidylinositol 3-kinase (EC 2.7.1.137): PF3D7_0515300
- phosphatidylinositol 4-kinase (EC 2.7.1.67): PF3D7_0311300 (phosphatidylinositol 3- and 4-kinase, putative); PF3D7_0419900 (phosphatidylinositol 4-kinase, putative); PF3D7_0509800 (phosphatidylinositol 4-kinase beta)
- phosphoinositide phosphatase sac1 (EC 3.1.3.56): PF3D7_1354200
- PIP5K (EC 2.7.1.68): PF3D7_0110600 (phosphatidylinositol-4-phosphate 5-kinase); PF3D7_1031200 (MORN repeat-containing protein 1)
- plasmepsin V (EC 3.4.23.-): PF3D7_1323500 (PEXEL protease plasmepsin V)
- Rab5 (EC 3.6.5.2): PF3D7_0106800 (ras-related protein Rab-5C); PF3D7_0211200 (ras-related protein Rab-5A); PF3D7_1310600 (ras-related protein Rab-5B secretory complex protein 61 alpha)
- Vac14: PF3D7_1225700 (vac14 domain-containing protein, putative)
- zinc finger protein Hrs: PF3D7_1460100 (FYVE and coiled-coil domain-containing protein)

Category: Physiology > Intracellular traffic
